# COLGALT1
Organism: Homo sapiens
Identifier: Q8NBJ5
Protein name: Procollagen galactosyltransferase 1

Regulation collected from pathway and interaction resources:
AR (Androgen receptor) regulates transcription of COLGALT1 [HTRIdb; PMID 20610535]
FOXP3 (Forkhead box protein P3) regulates transcription of COLGALT1 [HTRIdb; PMID 20554955]

Intercellular roles and location: intracellular, intracellular intercellular related